Zfp36l2 (MGI:MGI:107945)
Organism: Mus musculus
Type: Gene Ontology causal activity model

Annotated activities:
- Zfp36l2 acts causally upstream of or within hemopoiesis [PMID 19633199]
- Zfp36l2 acts causally upstream of or within regulation of mRNA stability [PMID 15467755]
- Zfp36l2 acts causally upstream of or within nuclear-transcribed mRNA catabolic process, deadenylation-dependent decay [PMID 15814898]
Other statements:
- Zfp36l2 (located in cytoplasm) [PMID 11796723]
- Zfp36l2 (located in nucleus) [PMID 11796723]